Mir29b-2 (MGI:MGI:3619047)
Organism: Mus musculus
Type: Gene Ontology causal activity model

Annotated activities:
- Mir29b-2 acts causally upstream of or within tissue remodeling [PMID 18723672]
- Mir29b-2 acts causally upstream of or within cellular response to lipopolysaccharide [PMID 18762567]
- Mir29b-2 acts causally upstream of or within negative regulation of gene expression [PMID 21522133]
- Mir29b-2 acts causally upstream of or within cellular response to leukemia inhibitory factor [PMID 20439489]
- Mir29b-2 acts causally upstream of or within cellular hyperosmotic salinity response [PMID 17028171]
- Mir29b-2 acts causally upstream of or within sensory perception of sound [PMID 23646144]
- Mir29b-2 acts causally upstream of or within long-term synaptic potentiation [PMID 25858512]